# pncA to pncB operon

Organism: Bacillus subtilis 168
Source: SubtiWiki

Genes in order:
1. pncA (BSU_31760): nicotinamidase
2. pncB (BSU_31750): nicotinamide phosphoribosyltransferase
